acephate
Rattus norvegicus, Comparative Toxicogenomics Database, MeSH C001969

Acephate results in decreased activity of protein:
- Ache (PMID 11048668)
- Cat (PMID 22034174)

Acephate results in decreased expression of protein:
- Bche (PMID 31326399)
- Gpt (PMID 33217513)

Acephate results in increased activity of protein:
- G6pc1 (PMID 22778074)
- Tat (PMID 19118596)

Acephate results in increased expression of mRNA:
- Crh (PMID 12039681)

Acephate results in increased secretion of protein:
- Crh (PMID 12039681)

Acephate affects the expression of protein:
- Ins1 (PMID 31326399)

Interactions in context:
- [acephate co-treated with methamidophos co-treated with Nicotine] results in increased activity of CAT protein (PMID 10874619)
- [Phorate co-treated with acephate co-treated with Dichlorvos co-treated with Dimethoate] results in decreased activity of CAT protein (PMID 22034174)
- acephate promotes the reaction [FOS protein binds to CRH promoter] (PMID 12039681)
- Atropine inhibits the reaction [acephate results in increased expression of CRH mRNA] (PMID 12039681)
- Atropine inhibits the reaction [acephate results in increased secretion of CRH protein] (PMID 12039681)
- gamma-Aminobutyric Acid inhibits the reaction [acephate results in increased expression of CRH mRNA] (PMID 12039681)
- gamma-Aminobutyric Acid inhibits the reaction [acephate results in increased secretion of CRH protein] (PMID 12039681)
- Propranolol inhibits the reaction [acephate results in increased expression of CRH mRNA] (PMID 12039681)
- Propranolol inhibits the reaction [acephate results in increased secretion of CRH protein] (PMID 12039681)
- diphenyldiselenide inhibits the reaction [acephate results in increased activity of G6PC1 protein] (PMID 22778074)
- diphenyldiselenide inhibits the reaction [acephate results in increased activity of TAT protein] (PMID 22778074)

Effects on cell and tissue processes:
- [acephate co-treated with carbendazim co-treated with mancozeb] results in increased cellular response to DNA damage stimulus, in Liver (PMID 33217513)
- [acephate co-treated with carbendazim] results in increased cellular response to DNA damage stimulus, in Liver (PMID 33217513)
- [acephate co-treated with mancozeb] results in increased cellular response to DNA damage stimulus, in Liver (PMID 33217513)
- acephate results in increased gluconeogenesis, in Plasma (PMID 22778074)
- diphenyldiselenide inhibits the reaction [acephate results in increased gluconeogenesis], in Plasma (PMID 22778074)
- acephate results in decreased glucose homeostasis, in Blood (PMID 31326399)
- [acephate results in decreased glucose homeostasis] which results in increased abundance of Blood Glucose, in Blood (PMID 31326399)
- [acephate co-treated with carbendazim co-treated with mancozeb] results in increased glutathione peroxidase activity, in Liver (PMID 33217513)
- [acephate co-treated with mancozeb] results in increased glutathione peroxidase activity, in Liver (PMID 33217513)
- [acephate co-treated with carbendazim] results in increased glutathione transferase activity, in Liver (PMID 33217513)
- [acephate co-treated with mancozeb] results in increased glutathione transferase activity, in Liver (PMID 33217513)
- acephate results in increased glutathione transferase activity, in Liver (PMID 33217513)
- acephate affects lipid catabolic process, in Liver (PMID 33217513)
- [acephate affects lipid catabolic process] which results in decreased abundance of Thiobarbituric Acid Reactive Substances, in Liver (PMID 33217513)
- [acephate co-treated with mancozeb co-treated with carbendazim] affects lipid catabolic process, in Liver (PMID 33217513)
- [[acephate co-treated with mancozeb co-treated with carbendazim] affects lipid catabolic process] which results in decreased abundance of Thiobarbituric Acid Reactive Substances, in Liver (PMID 33217513)
- [carbendazim co-treated with acephate] affects lipid catabolic process, in Liver (PMID 33217513)
- [[carbendazim co-treated with acephate] affects lipid catabolic process] which results in decreased abundance of Thiobarbituric Acid Reactive Substances, in Liver (PMID 33217513)
- [mancozeb co-treated with acephate] affects lipid catabolic process, in Liver (PMID 33217513)
- [[mancozeb co-treated with acephate] affects lipid catabolic process] which results in decreased abundance of Thiobarbituric Acid Reactive Substances, in Liver (PMID 33217513)
- [acephate results in decreased response to dietary excess] which results in increased negative regulation of adipose tissue development, in Intra-Abdominal Fat (PMID 31326399)
- [acephate results in decreased response to dietary excess] which results in increased negative regulation of insulin secretion involved in cellular response to glucose stimulus, in Islets of Langerhans (PMID 31326399)
- acephate results in increased positive regulation of adipose tissue development, in Intra-Abdominal Fat (PMID 31326399)
- acephate inhibits the reaction [4-diphenylacetoxy-1,1-dimethylpiperidinium inhibits the reaction [Acetylcholine results in increased positive regulation of insulin secretion involved in cellular response to glucose stimulus]], in Islets of Langerhans (PMID 31326399)
- acephate inhibits the reaction [Acetylcholine results in increased positive regulation of insulin secretion involved in cellular response to glucose stimulus], in Islets of Langerhans (PMID 31326399)
- [acephate results in decreased response to dietary excess] inhibits the reaction [4-diphenylacetoxy-1,1-dimethylpiperidinium inhibits the reaction [Acetylcholine results in increased positive regulation of insulin secretion involved in cellular response to glucose stimulus]], in Islets of Langerhans (PMID 31326399)
- acephate results in increased positive regulation of insulin secretion involved in cellular response to glucose stimulus, in Islets of Langerhans (PMID 31326399)
- acephate affects positive regulation of multicellular organism growth, in Body Regions (PMID 31326399)
- acephate results in increased positive regulation of type B pancreatic cell development, in Islets of Langerhans (PMID 31326399)
- acephate results in decreased response to dietary excess, in Islets of Langerhans (PMID 31326399)
- acephate results in decreased response to dietary excess, in Intra-Abdominal Fat (PMID 31326399)
- [acephate results in decreased response to dietary excess] which results in decreased susceptibility to 4-diphenylacetoxy-1,1-dimethylpiperidinium, in Islets of Langerhans (PMID 31326399)
- acephate results in increased response to dietary excess, in Blood (PMID 31326399)
- [acephate results in increased response to dietary excess] which results in increased abundance of Blood Glucose, in Blood (PMID 31326399)
- acephate results in increased tissue morphogenesis, in Islets of Langerhans (PMID 31326399)
- acephate results in increased triglyceride biosynthetic process, in Plasma (PMID 22778074)
- diphenyldiselenide inhibits the reaction [acephate results in increased triglyceride biosynthetic process], in Plasma (PMID 22778074)
